Organism: Homo sapiens
EC: 3.1.4.35
Location: Cytoplasmic
General function: Involved in catalytic activity
Specific function: Plays a role in signal transduction by regulating the intracellular concentration of cyclic nucleotides. This phosphodiesterase catalyzes the specific hydrolysis of cGMP to 5'-GMP.
Domains: PDEase_I (PF00233), GAF (PF01590)

## Reactions
Guanosine 3',5'-cyclic phosphate + Water = Guanosine monophosphate (experimental data)
Cyclic GMP + Water = Guanosine monophosphate (experimental data; R01234)

## Pathways
3',5'-cyclic GMP degradation; Purine metabolism (map00230)

## Associated metabolites
Cobalt; Magnesium; Manganese; Adenosine monophosphate; Cyclic AMP; Cyclic GMP; Guanosine monophosphate (PMID 17139284, 17016423); Water; Sildenafil; Theophylline (PMID 11752352); Pentoxifylline (PMID 11752352); Tadalafil (PMID 11752352, 14498756, 12074215, 12603396, 12625031, 12891884, 17979301); Vardenafil (PMID 16926278, 12625845, 11752352, 11669467, 11890515, 14626653, 12955149, 17959709, 17979301); Dipyridamole (PMID 15672122, 16080974, 16886928, 17308037, 11752352); Citric acid (PMID 17139284, 17016423); Udenafil (PMID 18491987, 11752352, 19465935, 21054754, 19860692)

## Gene Ontology
Biological process: response to hypoxia; positive regulation of apoptotic process; response to lipopolysaccharide; nervous system development; signal transduction; regulation of the force of heart contraction; blood coagulation; positive regulation of vasoconstriction; vasodilation; response to testosterone stimulus; relaxation of cardiac muscle; positive regulation of chronic inflammatory response; cGMP catabolic process; positive regulation of oocyte development; negative regulation of cardiac muscle contraction; negative regulation of T cell proliferation; positive regulation of cardiac muscle hypertrophy; positive regulation of MAP kinase activity; short-term memory
Cellular component: cytosol
Function: hydrolase activity, acting on ester bonds; catalytic activity; hydrolase activity; phosphoric ester hydrolase activity; phosphoric diester hydrolase activity; cyclic-nucleotide phosphodiesterase activity; 3',5'-cyclic-nucleotide phosphodiesterase activity
Molecular function: metal ion binding; zinc ion binding; 3',5'-cyclic-GMP phosphodiesterase activity; cGMP binding; 3',5'-cyclic-nucleotide phosphodiesterase activity
Process: biological regulation; regulation of biological process; regulation of cellular process; signal transduction

## References
PMID 14702039, PMID 15489334, PMID 9714779, PMID 9716380, PMID 9642111, PMID 10393044, PMID 12955149

Protein: cGMP-specific 3',5'-cyclic phosphodiesterase (gene PDE5A, UniProt O76074, HMDBP00655, locus 4q27); also called CGB-PDE, cGMP-binding cGMP-specific phosphodiesterase